SPAG5-AS1 (Homo sapiens): relations recorded in Comparative Toxicogenomics Database

SPAG5-AS1 is affected by aristolochic acid A [PMID 33212167]; cisplatin [PMID 27392435]; rotenone [PMID 29955902]; sodium arsenite [PMID 34032870].